Automatic matches of the figure's words to Homo sapiens gene names (unchecked): ARHGEF12, MISP, PTEN, ANGPT4, MTOR, NOS3, ARNT, CREBBP, RHOA

Caption: Details of the PMF network model showing deregulated miRNAs and genes that participates to specific connected pathways, linked in turn to biological processes and functions germane to the disease. (a) Akt signaling; (b) Rho GTPases, CDC42, PLD2 and PTEN; (c) HIF-1a pathway; (d) Calcium signaling.
Paper: A data-driven network model of primary myelofibrosis: transcriptional and post-transcriptional alterations in CD34+ cells. E Calura, et al. Blood Cancer J. 2016 Jun;6(6):e439. PMC5141361, Figure 3
Pathway figure: Details of the PMF network model showing deregulated miRNAs and genes that participates to specific connected pathways, linked in turn to biological processes and functions germane to the disease
